FGF16: innate immunity interactions
Curated in InnateDB. Organism: Homo sapiens.

- APP physically associates with FGF16 (physical association). protein array, PMID 21832049